an N-terminal L-alpha-aminoacyl-[protein] (cpd42042) in ModelSEED biochemistry

Consumed in:
- L-Arginyl-tRNA + an N-terminal L-alpha-aminoacyl-[protein] <=> H+ + tRNA(Arg) + N-terminal L-arginyl-L-amino acid-[protein] (rxn48605)
- Acetyl-CoA + an N-terminal L-alpha-aminoacyl-[protein] <=> CoA + H+ + N-terminal N(alpha)-acetyl-L-alpha-aminoacyl-[protein] (rxn49383)
- L-Phenylalanyl-tRNA(Phe) + an N-terminal L-alpha-aminoacyl-[protein] <=> tRNA(Phe) + an N-terminal L-phenylalanyl-L-alpha-aminoacyl-[protein] (rxn51761)
- 3 S-Adenosyl-L-methionine + an N-terminal L-alpha-aminoacyl-[protein] <=> 3 S-Adenosyl-homocysteine + 3 H+ + an N-terminal trimethyl-L-alpha-aminoacyl-[protein] (rxn55362)